Organism: Mus musculus
Source: PhosphoSitePlus regulatory sites

Modified sites with a known effect (1):
- S486 phosphorylation: DDAFVGFsYAPPSED | domain Pkinase_C | function: enzymatic activity, induced | process: cell differentiation, altered; cell growth, altered | note: S486 site is indispensible for kinase activation. | PMID 15871460

Protein: Sgk3 (serum/glucocorticoid regulated kinase 3)
Protein type: EC 2.7.11.1; KINASE; Kinase, protein; Protein kinase, AGC; Protein kinase, Ser/Thr (non-receptor)
UniProt: Q9ERE3
